flucycloxuron
Plutella xylostella, Comparative Toxicogenomics Database, MeSH C499258

Interactions in context:
- CHS1 protein affects the susceptibility to flucycloxuron (PMID 27930336)
